Edivoxetine (USAN/INN)
KEGG drug D09890

## Properties
Formula: C18H26FNO4
Exact mass: 339.1846
Mol weight: 339.40

## Efficacy
Antidepressant, Selective noradrenaline reuptake inhibitor (NRI)

## Targets
SLC6A2 (NAT1)

## Class
Neuropsychiatric agent
DG03085  Selective norepinephrine reuptake inhibitor (NRI)

## Classification
Drug groups > Neuropsychiatric agent > DG03085  Selective norepinephrine reuptake inhibitor (NRI) > DG01310  Edivoxetine
Target-based classification of drugs > Transporters > Solute carrier family > SLC6 > SLC6A2 (NAT1)

## Comment
Treatment of depression and attention deficit disorder
Chemical structure group: DG01310

## Cross-references
CAS: 1194508-25-2
PubChem: 135626640
LigandBox: D09890
